MNXR152576: reaction in the MetaNetX namespace

Reaction: 2 PMF [side 1] + a menaquinone [side 2] + 2 e(-) [side 2] = 2 PMF [side 2] + a menaquinol [side 2]
Not balanced or not checked. Transport between compartments.

The same reaction in each source database:
- MetaCyc TRANS-RXN0-234: a menaquinone [inside] + 2 H+ [outside] + 2 E- [inside] => a menaquinol [inside]
